naltrindole benzofuran
Mus musculus, Comparative Toxicogenomics Database, MeSH C068868

Naltrindole benzofuran results in increased activity of protein:
- Trpm7 (PMID 30770447)

Effects on cell and tissue processes:
- [naltrindole benzofuran results in increased activity of TRPM7 protein] which results in increased positive regulation of cation channel activity, in Cell-Free System (PMID 30770447)
